Mfsd6 (MGI:MGI:1922925)
Organism: Mus musculus
Type: Gene Ontology causal activity model

Annotated activities:
- Mfsd6 has MHC class I protein binding; input H2-K1 [PMID 17010536]
- Mfsd6 has MHC class I receptor activity; input H2-K1 [PMID 17010536]
- Mfsd6 acts causally upstream of or within antigen processing and presentation of exogenous peptide antigen via MHC class I [PMID 17010536]
Other statements:
- Mfsd6 (located in plasma membrane) [PMID 17010536]